NPM1P35 (Homo sapiens): relations recorded in Comparative Toxicogenomics Database

NPM1P35 is affected by butan-1-ol [PMID 29432896]; ethanol [PMID 29432896].